Pitpnb (phosphatidylinositol transfer protein, beta)
Rattus norvegicus, PhosphoSitePlus regulatory sites

Protein type: Lipid-binding
UniProt: P53812

Modified sites with a known effect (1):
- S262 phosphorylation: ETMRKKGsVRGTSAA | function: not reported | note: S261 phosphorylation does not affect PITPNB localization to Golgi.; isoform containing S261 transfers sphingomyelin more efficiently; does not have an influence on the localization of PITPNB to Golgi membranes | PMID 16540520; 16780419
